# Retinal endothelial cells
Organism: Homo sapiens
Source: UniProt tissue, tissue

Members (3):
1. CYP1B1, SLC3A2, SLC7A5